WER regulon
Arabidopsis thaliana, ATRM (Arabidopsis Transcriptional Regulatory Map)

Regulator gene: AT5G14750, myb domain protein 66

Activated targets (7):
- ETC1 (AT1G01380), Homeodomain-like superfamily protein: PMID 19395683, 18644155, 15542499
- GL2 (AT1G79840), HD-ZIP IV family of homeobox-leucine zipper protein with lipid-binding START domain-containing protein: PMID 10589676, 12756173, 17644729, 17766401, 15795220, 15542499
- TTG2 (AT2G37260), WRKY family transcription factor family protein: PMID 17766401
- CPC (AT2G46410), Homeodomain-like superfamily protein: PMID 12756173, 19395683, 18644155, 16207757, 15795220, 17027738
- ETC3 (AT4G01060), C-terminal domain phosphatase-like 3: PMID 18644155
- MYB23 (AT5G40330), myb domain protein 23: PMID 19395683
- TRY (AT5G53200), Homeodomain-like superfamily protein: PMID 19395683, 18644155, 17027738, 15542499
